DKC1 (dyskeratosis congenita 1, dyskerin)
Signalling relations curated in SPIKE. Organism: Homo sapiens.

- Member of: Telomerase (complex)
- Upstream: MYC activates (+) DKC1 by transcription regulation. MYC putative target genes [Zeller 2006, PMID 17093053]
- Interacts with: TAP2 (Y2H) [PMID 16169070]; SSR1 (IP) [PMID 16169070]; NOLC1 [PMID 8702624]; EIF3F (IP) [PMID 16169070]; RUVBL1 [PMID 18358808]; LYPLA2 (IP) [PMID 16169070]; EEF1G (IP) [PMID 16169070]